A biochemical reaction

## Equation
D-Tryptophan + FADH2 + Cl- + Oxygen + H+ <=> 6-Chloro-D-tryptophan + FAD + 2 H2O

## Compounds
- H2O (C00001, H2O)
- Oxygen (C00007, O2)
- FAD (C00016, C27H33N9O15P2)
- H+ (C00080, H)
- D-Tryptophan (C00525, C11H12N2O2)
- Cl- (C00698, Cl)
- FADH2 (C01352, C27H35N9O15P2)
- 6-Chloro-D-tryptophan (C21867, C11H11ClN2O2)

## Substrate-product pairs
- D-Tryptophan / 6-Chloro-D-tryptophan (RC01637)

Name of this reaction: D-tryptophan:FADH2 oxidoreductase (6-halogenating)
KEGG reaction R12033

## Enzymes
- tryptophan 6-halogenase (EC 1.14.19.59)

## Cross-references
- RHEA: 56531
